EC 4.1.1.43: phenylpyruvate decarboxylase (BRENDA) (part 2 of 2)
Reaction: phenylpyruvate = phenylacetaldehyde + CO2

Specific activity:
- 0.045 µmol/min/mg; Meyerozyma guilliermondii [Gopalakrishna 1976]
- 0.67 µmol/min/mg; Acinetobacter sp. [Fujioka 1970]
- 2.69 µmol/min/mg; Acinetobacter calcoaceticus [Barrowman 1985]

Function:
- metabolism (the enzyme is essential for 2-phenylethanol synthesis); Komagataella pastoris [Kang 2014]
- metabolism (the enzyme plays a key role in an Ehrlich-type pathway for the production of phenylacetate); Penicillium chrysogenum [Veiga 2012]
- physiological function (a gene disruptant grown with glucose and phenylalanine excrets less than1% phenylethanol into the medium, compared with the wild-type strain); Aspergillus oryzae [Masuo 2015]

Expression:
- up-regulated (enzyme expression is induced by L-phenylalanine); Brettanomyces bruxellensis [de Souza Liberal 2012]
- up-regulated (expressed at high levels in the presence of exogenous L-phenylalanine); Aspergillus oryzae [Masuo 2015]

Source tissue:
- culture condition:(NH4)2SO4-grown cell; Brevibacterium linens [Lee C.W.; Desmazeaud 1986]
- culture condition:D-lactate-grown cell; Brevibacterium linens [Lee C.W.; Desmazeaud 1986]
- culture condition:L-phenylalanine-grown cell; Nocardia sp., Brevibacterium linens [De Boer 1988, Lee C.W.; Desmazeaud 1986]
- culture condition:L-phenylalanine-grown cell (sole source of nitrogen); Meyerozyma guilliermondii [Gopalakrishna 1976]
- culture condition:L-tyrosine-grown cell; Nocardia sp. [De Boer 1988]
- mycelium; Aspergillus niger [Kishore 1976]

Variants:
- an ipdC-knockout mutant produces only 10% (w/v) of the wild type indole-3-acetic acid production level; Azospirillum brasilense [Spaepen 2007]
- E545L (the mutant shows 730fold decrease in kcat (phenylpyruvate) and 38fold decrease in kcat (indole-3-pyruvate) compared to the wild type enzyme); Saccharomyces cerevisiae [Kneen 2011]
- I335Y (compared to the wild type enzyme, the mutant exhibits 0.6% catalytic efficiency with phenylpyruvate, 33% catalytic efficiency with 2-oxohexanoic acid, 213% catalytic efficiency with 2-oxopentanoic acid, 1.7% catalytic efficiency with 2-oxobutanoic acid, and 7% catalytic efficiency with pyruvic acid); Saccharomyces cerevisiae [Kneen 2011]
- I335Y/M624W (compared to the wild type enzyme, the mutant exhibits 0.02% catalytic efficiency with phenylpyruvate, 2.3% catalytic efficiency with 2-oxohexanoic acid, 25% catalytic efficiency with 2-oxopentanoic acid, no activity with 2-oxobutanoic acid, and 59% catalytic efficiency with pyruvic acid); Saccharomyces cerevisiae [Kneen 2011]
- M624W (compared to the wild type enzyme, the mutant exhibits 3.4% catalytic efficiency with phenylpyruvate, 32% catalytic efficiency with 2-oxohexanoic acid, 131% catalytic efficiency with 2-oxopentanoic acid, 1.4% catalytic efficiency with 2-oxobutanoic acid, and 152% catalytic efficiency with pyruvic acid); Saccharomyces cerevisiae [Kneen 2011]
- Q448W (compared to the wild type enzyme, the mutant exhibits 45% catalytic efficiency with phenylpyruvate, 16% catalytic efficiency with 2-oxohexanoic acid, 231% catalytic efficiency with 2-oxopentanoic acid, 62% catalytic efficiency with 2-oxobutanoic acid, and 130% catalytic efficiency with pyruvic acid); Saccharomyces cerevisiae [Kneen 2011]

Subunits:
- x * 41000, alpha-subunit, plus x * 38000, beta-subunit, SDS-PAGE; Streptomyces virginiae [Xu 2017]
- x * 57000, SDS-PAGE; Saccharomyces cerevisiae [Kneen 2011]
- dimer (1 * 90000 + 1 * 40000, SDS-PAGE); Achromobacter eurydice [Guo 2001]
- homotetramer (4 * 58000, X-ray crystallography, asymmetric dimer of dimers, in the asymmetric unit two subunits of PPDC are tightly packed to form a dimer related by noncrystallographic two-fold symmetry); Azospirillum brasilense [Versees 2007a]
- homotetramer (X-ray crystallography, in solution); Azospirillum brasilense [Versees 2007b]
- tetramer (4 * 56800, SDS-PAGE); Acinetobacter calcoaceticus [Barrowman 1985]
- tetramer (4 * 60000, gel filtration); Azospirillum brasilense [Spaepen 2007]

Molecular weight:
- 150000 Da (gel filtration); Achromobacter eurydice [Guo 2001]
- 235000 Da; Acinetobacter calcoaceticus [Barrowman 1985]
- 240600 Da (gel filtration, recombinant enzyme); Azospirillum brasilense [Spaepen 2007]
- 40000 Da (1 * 90000 + 1 * 40000, SDS-PAGE); Achromobacter eurydice [Guo 2001]
- 56800 Da (4 * 56800, SDS-PAGE); Acinetobacter calcoaceticus [Barrowman 1985]
- 57000 Da (x * 57000, SDS-PAGE); Saccharomyces cerevisiae [Kneen 2011]
- 58000 Da (4 * 58000, X-ray crystallography, asymmetric dimer of dimers, in the asymmetric unit two subunits of PPDC are tightly packed to form a dimer related by noncrystallographic two-fold symmetry); Azospirillum brasilense [Versees 2007a]
- 60000 Da (4 * 60000, gel filtration); Azospirillum brasilense [Spaepen 2007]
- 90000 Da (1 * 90000 + 1 * 40000, SDS-PAGE); Achromobacter eurydice [Guo 2001]

pH optimum:
- 6.5-7; Saccharomyces cerevisiae [Kneen 2011]
- 7; Acinetobacter calcoaceticus [Barrowman 1985]
- 7.6; Acinetobacter sp. [Fujioka 1970, Asakawa 1968]

pH stability:
- 5.5 (30°C, 1 h, about 60% loss of activity); Acinetobacter sp. [Asakawa 1968]
- 6.3-6.4 (30°C, 1 h, completely stable, maximal stability); Acinetobacter sp. [Asakawa 1968]
- 8.8 (30°C, 1 h, 80% loss of activity); Acinetobacter sp. [Asakawa 1968]

Stability:
- thiamine diphosphate stabilizes; Acinetobacter sp. [Asakawa 1968]

Storage:
- 4°C, 64 days, no change in activity; Achromobacter eurydice [Guo 2001]

Crystal structure:
- hanging drop vapour diffusion method with 15% polyethylene glycol 4000 (w/v), 10% glycerol (v/v) in 100 mM HEPES buffer, pH 7.0; Azospirillum brasilense [Versees 2007b]
- hanging drop vapour diffusion method with precipitant solution containing 15% PEG4000 (w /v), 10% glycerol (v /v) in 100 mM HEPES buffer pH 7.5, at 20°C; Azospirillum brasilense [Versees 2007a]

Cloning:
- expressed in Escherichia coli; Saccharomyces cerevisiae [Hwang 2008]
- expressed in Escherichia coli BL21(DE3)pLysS cells; Saccharomyces cerevisiae [Kneen 2011]
- expressed in Escherichia coli Bl21-CodonPlus (DE3)-RP cells; Azospirillum brasilense [Versees 2007a]
- expressed in Escherichia coli BL21-CodonPlus(DE3)-RP cells; Azospirillum brasilense [Spaepen 2007]
- expressed in Escherichia coli DHP3 and DHP4 cells; Komagataella pastoris [Kang 2014]
- expressed in Saccharomyces cerevisiae strain IMZ245; Penicillium chrysogenum [Veiga 2012]
- expression in Escherichia coli; Streptomyces virginiae, Aspergillus oryzae [Xu 2017, Masuo 2015]

Purification:
- HisTrap HP column chromatography and Superdex G200 gel filtration; Azospirillum brasilense [Spaepen 2007]
- Ni-nitrilotriacetic acid affinity chromatography and Superdex-200 gel filtration; Azospirillum brasilense [Versees 2007a]
- Ni-NTA column chromatography; Saccharomyces cerevisiae [Kneen 2011]
- partial; Achromobacter eurydice [Guo 1999]

Application:
- synthesis (overexpression of phenylpyruvate decarboxylase ARO10 and alcoholdehydrogenase ADH2 genes of Saccharomyces cerevisiae in Kluyveromyces marxianus results in synthesis of 1 g/l 2-phenylethanol); Saccharomyces cerevisiae [Kim 2014]

Names used:
- ARO10; Penicillium chrysogenum, Brettanomyces bruxellensis, Saccharomyces cerevisiae [Veiga 2012, de Souza Liberal 2012, Kim 2014]
- KDC; Komagataella pastoris [Kang 2014]
- phenyl/indolepyruvate decarboxylase; Azospirillum brasilense [Versees 2007a]
- phenylpyruvate decarboxylase; Saccharomyces cerevisiae [Kneen 2011]
- phenylpyruvate decarboxylase (formerly classified as indole-3-pyruvate decarboxylase (ipdC)); Azospirillum brasilense [Spaepen 2007]
- PpdA; Aspergillus oryzae [Masuo 2015]
- PPDC; Azospirillum brasilense, Saccharomyces cerevisiae, Penicillium chrysogenum, Streptomyces virginiae [Versees 2007a, Versees 2007b, Kneen 2011, Kochar 2011, Veiga 2012, Xu 2017]
- YDR380W; Saccharomyces cerevisiae [Hwang 2008]

References:
[De Boer 1988] De Boer, L.; Harder, W.; Dijkhuizen, L. Phenylalanine and tyrosine metabolism in the facultative methylotroph Nocardia sp. 239 (1988), Arch. Microbiol., 149, 459-465.
[Lee C.W.; Desmazeaud 1986] Lee C.W.; Desmazeaud, M.J. Evaluation of the contribution of the tyrosine pathway to the catabolism of phenylalanine in Brevibacterium linens 47 (1986), FEMS Microbiol. Lett., 33, 95-98.
[Barrowman 1985] Barrowman, M.M.; Fewson, C.A. Phenylglyoxylate decarboxylase and phenylpyruvate decarboxylase from Acinetobacter calcoaceticus (1985), Curr. Microbiol., 12, 235-240.
[Kishore 1976] Kishore, G.; Sugumaran, M.; Vaidyanathan, C.S. Metabolism of DL-(+/-)-phenylalanine by Aspergillus niger (1976), J. Bacteriol., 128, 182-191.
[Gopalakrishna 1976] Gopalakrishna, Y.; Narayanan, T.K.; Rao, G.R. Biosynthesis of beta-phenethyl alcohol in Candida guilliermondii (1976), Biochem. Biophys. Res. Commun., 69, 417-422.
[Fujioka 1970] Fujioka, M.; Morino, Y.; Wada, H. Metabolism of phenylalanine. (Achromobacter eurydice) (1970), Methods Enzymol., 17, 585-596.
[Asakawa 1968] Asakawa, T.; Wada, H.; Yamano, T. Enzymatic conversion of phenylpyruvate to phenylacetate (1968), Biochim. Biophys. Acta, 170, 375-391.
[Guo 1999] Guo, Z.; Goswami, A.; Mirfakhrae, K.D.; Patel, R.N. Asymmetric acyloin condensation catalyzed by phenylpyruvate decarboxylase (1999), Tetrahedron, 10, 4667-4675.
[Guo 2001] Guo, Z.; Goswami, A.; Nanduri, V.B.; Patel, R.N. Asymmetric acyloin condensation catalysed by phenylpyruvate decarboxylase. Part 2: Substrate specificity and purification of the enzyme (2001), Tetrahedron, 12, 571-577.
[Versees 2007a] Versees, W.; Spaepen, S.; Vanderleyden, J.; Steyaert, J. The crystal structure of phenylpyruvate decarboxylase from Azospirillum brasilense at 1.5 A resolution. Implications for its catalytic and regulatory mechanism (2007), FEBS J., 274, 2363-2375.
[Spaepen 2007] Spaepen, S.; Versees, W.; Gocke, D.; Pohl, M.; Steyaert, J.; Vanderleyden, J. Characterization of phenylpyruvate decarboxylase, involved in auxin production of Azospirillum brasilense (2007), J. Bacteriol., 189, 7626-7633.
[Versees 2007b] Versees, W.; Spaepen, S.; Wood, M.D.; Leeper, F.J.; Vanderleyden, J.; Steyaert, J. Molecular mechanism of allosteric substrate activation in a thiamine diphosphate-dependent decarboxylase (2007), J. Biol. Chem., 282, 35269-35278.
[Hwang 2008] Hwang, J.Y.; Park, J.; Seo, J.H.; Cha, M.; Cho, B.K.; Kim, J.; Kim, B.G. Simultaneous synthesis of 2-phenylethanol and L-homophenylalanine using aromatic transaminase with yeast Ehrlich pathway (2008), Biotechnol. Bioeng., 102, 1323-1329.
[Kneen 2011] Kneen, M.; Stan, R.; Yep, A.; Tyler, R.; Saehuan, C.; McLeish, M. Characterization of a thiamin diphosphate-dependent phenylpyruvate decarboxylase from Saccharomyces cerevisiae (2011), FEBS J., 278, 1842-1853.
[Kochar 2011] Kochar, M.; Upadhyay, A.; Srivastava, S. Indole-3-acetic acid biosynthesis in the biocontrol strain Pseudomonas fluorescens Psd and plant growth regulation by hormone overexpression (2011), Res. Microbiol., 162, 426-435.
[Kang 2014] Kang, Z.; Zhang, C.; Du, G.; Chen, J. Metabolic engineering of Escherichia coli for production of 2-phenylethanol from renewable glucose (2014), Appl. Biochem. Biotechnol., 172, 2012-2021.
[Veiga 2012] Veiga, T.; Solis-Escalante, D.; Romagnoli, G.; ten Pierick, A.; Hanemaaijer, M.; Deshmukh, A.T.; Deshmuhk, A.; Wahl, A.; Pronk, J.T.; Daran, J.M. Resolving phenylalanine metabolism sheds light on natural synthesis of penicillin G in Penicillium chrysogenum (2012), Eukaryot. Cell, 11, 238-249.
[de Souza Liberal 2012] de Souza Liberal, A.T.; Carazzolle, M.F.; Pereira, G.A.; Simoes, D.A.; de Morais, M.A. The yeast Dekkera bruxellensis genome contains two orthologs of the ARO10 gene encoding for phenylpyruvate decarboxylase (2012), World J. Microbiol. Biotechnol., 28, 2473-2478.
[Xu 2017] Xu, X.; Wang, C.; Chen, J.; Yang, S. Streptomyces virginiae PPDC is a new type of phenylpyruvate decarboxylase composed of two subunits (2017), ACS Chem. Biol., 12, 2008-2014 .
[Kim 2014] Kim, T.; Lee, S.; Oh, M. Biosynthesis of 2-phenylethanol from glucose with genetically engineered Kluyveromyces marxianus (2014), Enzyme Microb. Technol., 61-62, 44-47 .
[Masuo 2015] Masuo, S.; Osada, L.; Zhou, S.; Fujita, T.; Takaya, N. Aspergillus oryzae pathways that convert phenylalanine into the flavor volatile 2-phenylethanol (2015), Fungal Genet. Biol., 77, 22-30 .